Curated chemical-gene interactions, Comparative Toxicogenomics Database
Organism: Rattus norvegicus

The compound results in decreased activity of protein:
- Lct (PMID 12663055)

Interactions in context:
- [the compound results in decreased activity of LCT protein] which results in decreased hydrolysis of isoquercitrin (PMID 12663055)
- [the compound results in decreased activity of LCT protein] which results in decreased hydrolysis of spiraeoside (PMID 12663055)
- [the compound results in decreased activity of LCT protein] which results in decreased uptake of Quercetin (PMID 12663055)

Effects on cell and tissue processes:
- the compound results in decreased positive regulation of intestinal absorption, in Jejunum (PMID 12663055)
- [the compound results in decreased positive regulation of intestinal absorption] which results in decreased uptake of Quercetin, in Jejunum (PMID 12663055)

Compound: migalastat (MeSH C090092)
